SynGO synapse annotation of Nefh
Organism: Mus musculus
Type: Gene Ontology causal activity model
Rationale: Fig2A-C shows immunoEM localization of NFL (15nm gold, arrowheads) and NFH (10nm gold, arrows) in postsynaptic compartments with little staining in the presynaptic terminal. This is further confirmed by an alternative pre-embedding immuno-EM methods on mouse hippocampus in Supplementary figure 2, where panel F shows immunoreactivity for NFL and panel G for NFH. This reactivity is absent in the TKO lacking NFL, NFH and internexin (quantified in panel I), indicating that the antibody is specific. However, no quantification of pre- and post-synaptic immuno-gold localisation is provided. In the text (p987) the authors state "Similar to NFM labeling, more labeling of NFL, NFH and α-internexin was seen in postsynaptic areas than in presynaptic areas.". Experimental description: M&M: "Adult male or female mice of the C57BL/6J-rich strain, aged 3 - 12 months were used in all experiments"

Annotated activities:
1. activity of Nefh [PMID 25869803]
   occurs in: postsynaptic intermediate filament cytoskeleton (part of striatum) [PMID 25869803]
2. activity of Nefh [PMID 25869803]
   occurs in: postsynaptic intermediate filament cytoskeleton (part of hippocampal formation) [PMID 25869803]

Gene products: Nefh